Pathway figure: Oxygen Availability and Metabolic Adaptations
Paper: Oxygen Availability and Metabolic Adaptations. Michael S. Nakazawa, et al. Nat Rev Cancer. ;16(10):663-673. PMC5546320, Figure 5
Automatic matches of the figure's words to Homo sapiens gene names (unchecked): ULK1, BNIPL, BNIP3, BNIP3L, ATF4, ATG3, ATG5, ATG7, ATG12

Caption: Autophagy (or macroautophagy) is a catabolic process in which double membrane vesicles called autophagosomes sequester and degrade organelles, proteins, and other cytoplasmic constituents in response to cellular stress. The autophagic pathway consists of several steps, including nucleation and sequestration of a phagophore, formation of an autophagosome, and its fusion with a lysosome to form an autolysosome. Initiation and nucleation of the autophagophore begins when several proteins, including ULK1 and Beclin-1, which are inhibited by mTORC1 activity and BCL-2 respectively. BNIP3, a hypoxically induced protein, displaces Beclin 1 from BCL-2. After nucleation, several ATG proteins are involved in the conjugation of phosphatidylethanolamine (PE) to LC3, to form LC3-II. LC3-II is necessary for autophagic membrane expansion, recognition of autophagic cargo, and the fusion of lysosomes to autophagosomes. Another hypoxically induced protein, BNIP3L, is involved in sequestering mitochondria to the autophagosome. p62 functions as an autophagy cargo receptor, which is ultimately degraded when autolysosome forms. Severe hypoxia (<.01% O2) can also activate autophagy in a HIF-independent mechanism through the UPR. Once the autophagosome has formed, it fuses with a lysosome to generate an autolysosome, leading to the degradation of the products inside. Autophagy can also modulate HIF-1α levels as well. Chaperone-mediated autophagy proteins HSC70 and LAMP2A traffic HIF-1α to lysosomes, where it is subsequently degraded.
